Drug group: Diphtheria antitoxin
KEGG drug group DG00668

## Members
D06480  Diphtheria antitoxin
D03925  Freeze-dried diphtheria antitoxin, equine (JP18)  <JP>

## Comment
ATC code: J06AA01
